Organism: Bacteria and Archaea
Source: COG database 2024

Orthologous groups:
- UppS: Undecaprenyl pyrophosphate synthase (COG0020)
- PaaJ: Acetyl-CoA acetyltransferase (COG0183)
- PlsC: 1-acyl-sn-glycerol-3-phosphate acyltransferase (COG0204)
- AcpP: Acyl carrier protein (COG0236)
- IspF: 2C-methyl-D-erythritol 2,4-cyclodiphosphate synthase (COG0245)
- FabB: 3-oxoacyl-(acyl-carrier-protein) synthase (COG0304)
- MenE: O-succinylbenzoic acid-CoA ligase MenE or related acyl-CoA synthetase (AMP-forming) (COG0318)
- FabD: Malonyl CoA-acyl carrier protein transacylase (COG0331)
- FabH: 3-oxoacyl-[acyl-carrier-protein] synthase III (COG0332)
- PlsY: Phospholipid biosynthesis protein PlsY, probable glycerol-3-phosphate acyltransferase (COG0344)
- Acs: Acyl-coenzyme A synthetase/AMP-(fatty) acid ligase (COG0365)
- PlsX: Acyl-ACP:phosphate acyltransferase (fatty acid/phospholipid biosynthesis) (COG0416)
- AccC: Biotin carboxylase (COG0439)
- AccB: Biotin carboxyl carrier protein (COG0511)
- PgsA: Phosphatidylglycerophosphate synthase (COG0558)
- CdsA: CDP-diglyceride synthetase (COG0575)
- UgpQ: Glycerophosphoryl diester phosphodiesterase (COG0584)
- FabI: Enoyl-[acyl-carrier-protein] reductase FabI (COG0623)
- Aes: Acetyl esterase/lipase (COG0657)
- PgpB: Membrane-associated phospholipid phosphatase (COG0671)
- Psd: Phosphatidylserine decarboxylase (COG0688)
- AcpS: Phosphopantetheinyl transferase (holo-ACP synthase) (COG0736)
- Dxr: 1-deoxy-D-xylulose 5-phosphate reductoisomerase (COG0743)
- IspH: 4-Hydroxy-3-methylbut-2-enyl diphosphate reductase IspH (COG0761)
- FabA: 3-hydroxymyristoyl/3-hydroxydecanoyl-(acyl carrier protein) dehydratase (COG0764)
- AccD: Acetyl-CoA carboxylase beta subunit (COG0777)
- DgkA: Diacylglycerol kinase (COG0818)
- IspG: 4-hydroxy-3-methylbut-2-enyl diphosphate synthase IspG/GcpE (COG0821)
- FadM: Acyl-CoA thioesterase FadM (COG0824)
- AccA: Acetyl-CoA carboxylase alpha subunit (COG0825)
- AdhE: Acyl-CoA reductase or other NAD-dependent aldehyde dehydrogenase (COG1012)
- FAA1: Long-chain acyl-CoA synthetase (AMP-forming) (COG1022)
- CaiD: Enoyl-CoA hydratase/carnithine racemase (COG1024)
- FabG: NAD(P)-dependent dehydrogenase, short-chain alcohol dehydrogenase family (COG1028)
- EstA: Triacylglycerol esterase/lipase EstA, alpha/beta hydrolase fold (COG1075)
- PssA: Phosphatidylserine synthase (COG1183)
- IspD: 2-C-methyl-D-erythritol 4-phosphate cytidylyltransferase (COG1211)
- Choline kinase (COG1213)
- FadB: 3-hydroxyacyl-CoA dehydrogenase (COG1250)
- HMG1: Hydroxymethylglutaryl-CoA reductase (COG1257)
- INO1: Myo-inositol-1-phosphate synthase (COG1260)
- PgpA: Phosphatidylglycerophosphatase A (COG1267)
- DegV: Fatty acid-binding protein DegV (COG1307)
- OLE1: Fatty-acid desaturase (COG1398)
- Idi: Isopentenyldiphosphate isomerase (COG1443)
- FakA: Fatty acid kinase (COG1461)
- Cls: Phosphatidylserine/phosphatidylglycerophosphate/cardiolipin synthase (COG1502)
- LpxP: Palmitoleoyl-ACP: Kdo2-lipid-IV acyltransferase (lipid A biosynthesis) (COG1560)
- ERG9: Phytoene/squalene synthetase (COG1562)
- ERG12: Mevalonate kinase (COG1577)
- LCB5: Phosphatidylglycerol kinase, diacylglycerol kinase family (COG1597)
- YciA: Acyl-CoA hydrolase (COG1607)
- Isopentenyl phosphate kinase (COG1608)
- PcrB: Glycerol-1-phosphate heptaprenyltransferase (COG1646)
- SqhC: Terpene cyclase SqhC (COG1657)
- AcnX1: Mevalonate 5-phosphate dehydratase subunit 1, aconitase superfamily (modified mevalonate pathway) (COG1679)
- AcnX2: Mevalonate 5-phosphate dehydratase subunit 2, swiveling domain (modified mevalonate pathway) (COG1786)
- AtoD: Acyl CoA:acetate/3-ketoacid CoA transferase, alpha subunit (COG1788)
- CaiB: Crotonobetainyl-CoA:carnitine CoA-transferase CaiB and related acyl-CoA transferases (COG1804)
- Sbm1: Methylmalonyl-CoA mutase, N-terminal domain/subunit (COG1884)
- YjiL: Activator of 2-hydroxyglutaryl-CoA dehydratase (HSP70-class ATPase domain) (COG1924)
- TesB: Acyl-CoA thioesterase (COG1946)
- IspE: 4-diphosphocytidyl-2C-methyl-D-erythritol kinase (COG1947)
- CaiA: Acyl-CoA dehydrogenase related to the alkylation response protein AidB (COG1960)
- UppP: Undecaprenyl pyrophosphate phosphatase (COG1968)
- MaoC: Acyl-CoA dehydratase PaaZ (COG2030)
- AtoE: Short chain fatty acids transporter (COG2031)
- AtoA: Acyl-CoA:acetate/3-ketoacid CoA transferase, beta subunit (COG2057)
- FadL: Long-chain fatty acid transport protein (COG2067)
- MmsB: 3-hydroxyisobutyrate dehydrogenase or related beta-hydroxyacid dehydrogenase (COG2084)
- Cdh: CDP-diacylglycerol pyrophosphatase (COG2134)
- Sbm2: Methylmalonyl-CoA mutase, C-terminal domain/subunit (cobalamin-binding) (COG2185)
- Cfa: Cyclopropane fatty-acyl-phospholipid synthase and related methyltransferases (COG2230)
- GtrA: Putative flippase GtrA (transmembrane translocase of bactoprenol-linked glucose) (COG2246)
- PldB: Lysophospholipase, alpha-beta hydrolase superfamily (COG2267)
- PnbA: Carboxylesterase type B (COG2272)
- BetA: Choline dehydrogenase or related flavoprotein (COG2303)
- CruF: Carotenoid 2',3'-hydratase CruF (COG2324)
- MprF: Bifunctional lysylphosphatidylglycerol synthetase/flippase MprF (COG2898)
- SYLF: Phosphatidylinositol-binding SYLF domain, Ysc84/FYVE family (COG2930)
- PlsB: Glycerol-3-phosphate O-acyltransferase (COG2937)
- ERG3: Sterol desaturase/sphingolipid hydroxylase, fatty acid hydroxylase superfamily (COG3000)
- Trans-2-enoyl-CoA reductase (COG3007)
- AcpH: Acyl carrier protein phosphodiesterase (COG3124)
- DesA: Fatty acid desaturase (COG3239)
- PlpA: Phospholipase/lecithinase/hemolysin, may have acyltransferase activity (COG3240)
- PhaC: Poly-beta-hydroxybutyrate synthase (COG3243)
- SCP2: Putative sterol carrier protein, contains SCP2 domain (COG3255)
- Predicted membrane-associated lipid hydrolase, neutral ceramidase superfamily (COG3356)
- MVD1: Mevalonate pyrophosphate decarboxylase (COG3407)
- PksG: 3-hydroxy-3-methylglutaryl CoA synthase (COG3425)
- AcpA: Acyl carrier protein/domain (COG3433)
- LicD: Phosphorylcholine metabolism protein LicD (COG3475)
- Lip2: Predicted lipase (COG3675)
- YhhN: Membrane lysoplasmalogenase (glycerophospholipid hydrolase), YhhN family (COG3714)
- HTD2: Hydroxyacyl-ACP dehydratase HTD2, hotdog domain (COG3777)
- YndB: Chalcone/flavanone-binding protein YndB, AHSA1/START/SRPBCC domain (COG3832)
- FkbH: Predicted enzyme involved in methoxymalonyl-ACP biosynthesis (COG3882)
- FatA: Acyl-ACP thioesterase (COG3884)
- ERG8: Phosphomevalonate kinase (COG3890)
- Phosphatidylethanolamine N-methyltransferase (COG3963)
- Phy: 3-phytase (myo-inositol-hexaphosphate 3-phosphohydrolase) (COG4247)
- ACB: Acyl-CoA-binding protein (COG4281)
- Tim44: Predicted lipid-binding transport protein, Tim44 family (COG4395)
- MPO1: 2-hydroxy fatty acid dioxygenase MPO1 (alpha-oxidation of fatty acids) (COG4539)
- DepA: Poly-beta-hydroxyalkanoate depolymerase (COG4553)
- YjjU: Predicted phospholipase, patatin/cPLA2 family (COG4667)
- YdiF: Acyl CoA:acetate/3-ketoacid CoA transferase (COG4670)
- Predicted 3-hydroxylacyl-ACP dehydratase, HotDog domain (COG4706)
- PccA: Acetyl/propionyl-CoA carboxylase, alpha subunit (COG4770)
- UgpQ1: Membrane-anchored glycerophosphoryl diester phosphodiesterase (GDPDase), membrane domain (COG4781)
- MmdA: Acetyl-CoA carboxylase, carboxyltransferase component (COG4799)
- App1: Phosphatidate phosphatase APP1 (COG4850)
- YxjI: Putative phospholipid scramblase YxjI, Tubby2 superfamily (COG4894)
- Enoyl reductase domain of yeast-type fatty acid synthase (COG4981)
- FabG2: 3-oxoacyl-ACP reductase domain of yeast-type fatty acid synthase FAS1 (COG4982)
- EPT1: sn-1,2-diacylglycerol ethanolamine- and cholinephosphotranferases (COG5050)
- SMP2: Phosphatidate phosphatase PAH1, contains Lipin and LNS2 domains. can be involved in plasmid maintenance (COG5083)
- MAPEG: Predicted lipid metabolism protein, MAPEG family (COG5331)
- BtaA: S-adenosylmethionine:diacylglycerol 3-amino-3-carboxypropyl transferase (COG5379)

Functional category: Lipid transport and metabolism
